Organism: Saccharomyces cerevisiae S288C
Location: Mitochondrion membrane; Single-pass membrane protein (Potential)
General function: Involved in hydrogen ion transmembrane transporter acti
Specific function: Mitochondrial membrane ATP synthase (F(1)F(0) ATP synthase or Complex V) produces ATP from ADP in the presence of a proton gradient across the membrane which is generated by electron transport complexes of the respiratory chain. F-type ATPases consist of two structural domains, F(1) - containing the extramembraneous catalytic core and F(0) - containing the membrane proton channel, linked together by a central stalk and a peripheral stalk. During catalysis, ATP synthesis in the catalytic domain of F(1) is coupled via a rotary mechanism of the central stalk subunits to proton translocation. Part of the complex F(0) domain. Minor subunit located with subunit a in the membrane

## Gene Ontology
Component: macromolecular complex; protein complex; proton-transporting two-sector ATPase complex, proton-transporting domain; proton-transporting ATP synthase complex, coupling factor F(o)
Function: substrate-specific transmembrane transporter activity; ion transmembrane transporter activity; cation transmembrane transporter activity; inorganic cation transmembrane transporter activity; monovalent inorganic cation transmembrane transporter activity; hydrogen ion transmembrane transporter activity; transporter activity; transmembrane transporter activity
Process: ATP biosynthetic process; ATP synthesis coupled proton transport; nitrogen compound metabolic process; cellular nitrogen compound metabolic process; nucleobase, nucleoside, nucleotide and nucleic acid metabolic process; nucleobase, nucleoside and nucleotide metabolic process; nucleoside phosphate metabolic process; nucleotide metabolic process; purine nucleotide metabolic process; metabolic process; purine nucleotide biosynthetic process; purine nucleoside triphosphate biosynthetic process; purine ribonucleoside triphosphate biosynthetic process

## References
PMID 9867878, PMID 9169872, PMID 17322287, PMID 9867807, PMID 14562106

Protein: ATP synthase subunit J, mitochondrial (ATP18, YML081C-A, UniProt P81450); also called ATPase synthase I subunit